Signalling family: Signaling by Neurotrophin
Organism: Homo sapiens
Source: CellPhoneDB v5

Ligand -> receptor pairs (+ joins subunits):
1. NTF3 -> NTRK1 (ligand-receptor)
2. NTF3 -> NGFR (ligand-receptor)
3. NTF3 -> NTRK3 (ligand-receptor)
4. NTF3 -> NTRK2 (ligand-receptor)
5. NTF4 -> NGFR (ligand-receptor)
6. NTF4 -> NTRK2 (ligand-receptor)
7. NRTN -> RET+GFRA2 (ligand-receptor)

Ligand-side genes: NRTN (Neurturin); NTF3 (Neurotrophin-3); NTF4 (Neurotrophin-4)
Receptor genes: GFRA2 (GDNF family receptor alpha-2); NGFR (Tumor necrosis factor receptor superfamily member 16); NTRK1 (High affinity nerve growth factor receptor); NTRK2 (BDNF/NT-3 growth factors receptor); NTRK3 (NT-3 growth factor receptor); RET (Proto-oncogene tyrosine-protein kinase receptor Ret)